MYLK2 (myosin light chain kinase 2)
Signalling relations curated in SPIKE. Organism: Homo sapiens.

Member of: MYLKs (family)
Interacts with: TNFRSF1B (Y2H) [PMID 14743216, 17145710]; TRAF2 (Y2H) [PMID 14743216, 17145710]; MAP3K3 (Y2H) [PMID 14743216, 17145710]; NFKB2 (Y2H) [PMID 14743216, 17145710]; MAP3K1 (Y2H) [PMID 14743216, 17145710]